Organism: Shigella flexneri serotype 5b (strain 8401)

Member: 8-amino-7-oxononanoate synthase, gene bioF (SFV_0759), UniProt Q0T6I4, EC 2.3.1.47
  6-carboxyhexanoyl-[ACP] + L-alanine + H(+) = (8S)-8-amino-7-oxononanoate + holo-[ACP] + CO2 [RHEA:42288]
  Cofactors: pyridoxal 5'-phosphate
  Evidence for the pathway: by sequence model

Sub-pathway: biotin from 7,8-diaminononanoate
Step 2 of 2: Biotin synthase, gene bioB (SFV_0757), UniProt Q0T6I5, EC 2.8.1.6
  (4R,5S)-dethiobiotin + (sulfur carrier)-SH + 2 reduced [2Fe-2S]-[ferredoxin] + 2 S-adenosyl-L-methionine = (sulfur carrier)-H + biotin + 2 5'-deoxyadenosine + 2 L-methionine + 2 oxidized [2Fe-2S]-[ferredoxin] [RHEA:22060]
  Cofactors: [4Fe-4S] cluster, [2Fe-2S] cluster
  Evidence for the pathway: by sequence model

Pathway: biotin biosynthesis (cofactor biosynthesis) in Shigella flexneri serotype 5b (strain 8401).
